# GLC7-interacting protein 1
KEGG ortholog K12770
Symbol: GIP1

Pathways:
* Meiosis - yeast (map04113)

Genes in model organisms:
* Saccharomyces cerevisiae (budding yeast): GIP1

References:
* Hollingsworth NM. Deconstructing meiosis one kinase at a time: polo pushes past pachytene. Genes Dev 22:2596-600 (2008) doi:10.1101/gad.1727508
* Tachikawa H et al. A Gip1p-Glc7p phosphatase complex regulates septin organization and spore wall formation. J Cell Biol 155:797-808 (2001) doi:10.1083/jcb.200107008
